Candidate Homo sapiens genes, from OCR of the figure and alias matching: DR1, ZNF143, APOM, IRF4, C2, CFB, TRIM56, AOAH, B9D2, CUEDC2, SQSTM1, RPS6KA1, RNF114

Caption: All of the composite HLA-D haplotypes within the risk clade (highlighted in red) contain eQTL variants reported to impact 72 genes in the publicly available eQTL datasets utilized in this study. The patterns of increased or decreased transcription associated with all of these haplotypes is modeled on the left, with red indicating increased expression and green indicating decreased expression relative to the protective haplotypes shaded in blue. All of the HLA-DR, HLA-DQ, and HLA-DP class II molecules, along with a variety of gene products involved in the APP pathway are upregulated in all SLE risk haplotypes. A variety of other genes in the immune system, including some with known associations with SLE susceptibility (C2, C4A) are also modulated.DOI: http://dx.doi.org/10.7554/eLife.12089.020
Paper: Regulatory polymorphisms modulate the expression of HLA class II molecules and promote autoimmunity. Prithvi Raj, et al. eLife. 2016;5:e12089. PMC4811771, F16
Pathway figure: SLE risk haplotype upregulates the antigen presentation pathway (APP)
